Organism: Escherichia coli K-12 MG1655
Source: RegulonDB 14.5
Location: 3555833-3558079, reverse strand
Promoter sequences: the transcription start is the capital letter

Genes in order:
1. rtcB (b3421): RNA-splicing ligase
2. rtcA (b4475): RNA 3'-terminal phosphate cyclase

Transcription units:
- rtcB, rtcA, from promoter rtcBp (sigma54), start -28 from rtcB, sequence tgaattaaaaaattaagctgcttatttaattttctggcacgacggttgcaattatcaggaCagcaaacaacgaaaagagaa; activated by IHF, RtcR. Strong evidence, PMID 9738023.

Operon: rtcBA
